Organism: Arabidopsis thaliana
Source: PlantGSEA

Genes (65):
ELIP2, PAL1, AT5G35970, ZF2, AT3G24750, LOX3, AT1G06690, JAL23, BCAT4, PES1, GSTU4, WRKY70, EXPA11, PAL2, COX15, AT1G76570, MES9, AT1G06000, CGA1, ELI3-2, AT3G13130, NRAMP6, CRY3, HBI1, MSRB1,
AT1G80440, AT1G54050, AT1G09500, TT5, AT2G28400, GPX7, AT4G28780, AT5G17780, AT1G10585, LPR1, AT3G44450, TT8, GSTF5, MYB90, AT2G25530, AT5G14920, AT1G66540, RAP2.6, CAX3, ABC1, CM1, UGT84A1, AHG1, AT1G48100, KAT5,
PDX2, AT2G41040, COR15B, AT2G34810, AT3G43270, WSD1, MYB30, MYB13, 4CL3, RUP1, HCF152, AT2G41000, AT1G51440, AT4G36530, AT1G16850

Up-regulated at least 2-fold differentin the hy5 mutant compared to wild type  in high light conditions (1000 µmol photons m-2 s-1) AND not differently expressed in growth light conditions (100 µmol photons m-2 s-1) (Table S6 PubmedID:17478635)

Set: KLEINE_HY5-MUTANT/WT_HIGH-LIGHT_NONEXPRESSION-GROWTHLIGHT_UP
Exposure to high irradiance results in dramatic changes in nuclear gene expression in plants. However, little is known about the mechanisms by which changes in irradiance are sensed and how the information is transduced to the nucleus to initiate the genetic response. To investigate whether the photoreceptors are involved in the response to high irradiance, we analyzed expression of EARLY LIGHT-INDUCIBLE PROTEIN1 (ELIP1), ELIP2, ASCORBatE PEROXIDASE2 (APX2), and LIGHT-HARVESTING CHLOROPHYLL A/B-BINDING PROTEIN2.4 (LHCB2.4) in the phytochrome A (phyA), phyB, cryptochrome1 (cry1), and cry2 photoreceptor mutants and long hypocotyl5 (hy5) and HY5 homolog (hyh) transcription factor mutants. Following exposure to high intensity white light for 3 h (1,000 ¦Ìmol quanta m¨C2 s¨C1) expression of ELIP1/2 and APX2 was strongly induced and LHCB2.4 expression repressed in wild type. The cry1 and hy5 mutants showed specific misregulation of ELIP1/2, and we show that the induction of ELIP1/2 expression is mediated via CRY1 in a blue light intensity-dependent manner. Furthermore, using the Affymetrix Arabidopsis (Arabidopsis thaliana) 24 K Gene-Chip, we showed that 77 of the high light-responsive genes are regulated via CRY1, and 26 of those genes were also HY5 dependent. As a consequence of the misregulation of these genes, the cry1 mutant displayed a high irradiance-sensitive phenotype with significant photoinactivation of photosystem II, indicated by reduced maximal fluorescence ratio. Thus, we describe a novel function of CRY1 in mediating plant responses to high irradiances that is essential to the induction of photoprotective mechanisms. This indicates that high irradiance can be sensed in a chloroplast-independent manner by a cytosolic/nucleic component
Authors: Liming Lai and Xijin Ge
Collection: Literature
